# HOXC11
Organism: Homo sapiens
Identifier: O43248
Protein name: Homeobox protein Hox-C11

Regulation collected from pathway and interaction resources:
- KDM6A (Lysine-specific demethylase 6A) induces transcription of HOXC11 [SIGNOR; PMID 24561908]

Intercellular roles and location: intracellular